# (E)-4-(Trimethylammonio)but-2-enoyl-CoA
KEGG compound C20748
Also called: Crotonobetainyl-CoA

Properties:
- Formula: C28H48N8O17P3S
- Exact mass: 893.2071
- Mol weight: 893.71

Reactions:
- (E)-4-(Trimethylammonio)but-2-enoyl-CoA + L-Carnitine <=> (E)-4-(Trimethylammonio)but-2-enoate + L-Carnitinyl-CoA (R10643, EC 2.8.3.21)
- L-Carnitinyl-CoA <=> (E)-4-(Trimethylammonio)but-2-enoyl-CoA + H2O (R10675, EC 4.2.1.149)
- 4-Trimethylammoniobutanoyl-CoA + Electron-transferring flavoprotein <=> (E)-4-(Trimethylammonio)but-2-enoyl-CoA + Reduced electron-transferring flavoprotein (R11600, EC 1.3.8.13)

Cross-references:
- PubChem: 254741216
